Nkx2-1 (NK2 homeobox 1)
Mus musculus, PhosphoSitePlus regulatory sites

Protein type: Cell development/differentiation; DNA-binding; Transcription factor
UniProt: P50220

Modified sites with a known effect (1):
- S23 phosphorylation: ILSPLEEsYKKVGME | function: molecular association, regulation | process: carcinogenesis, induced; cell growth, induced; transcription, induced | other binding: DNA (induced) | PMID 36194647
